Spns2 (Sphingosine-1-phosphate transporter SPNS2, Q91VM4), Mus musculus
============================================================

Lipid metabolism enzyme curated in SwissLipids (SLP:000001139). Curated reactions: 2.

1. sphingosine 1-phosphate => sphingosine 1-phosphate (RHEA:38668)
2. sphinganine 1-phosphate => sphinganine 1-phosphate (RHEA:38672)